Text mining of the figure suggests these Homo sapiens genes: GSK3B, APC, CTNNB1

Caption: Canonical Wnt/β-catenin pathway. (A) In the absence of Wnt signals, β-catenin is degraded by the destruction complex, comprised of Axin, adenomatous polyposis coli (APC), and glycogen synthase kinase 3 (GSK3). Low cytoplasmic β-catenin levels ensure the inactivation of TCF-4, a transcription factor that can promote cancer cell proliferation. (B) Overexpression of Wnt ligands and (C) APC gene mutation lead to β-catenin accumulation in cancer cells, forming an active complex with transcription factors; thus, promoting cancer cell proliferation.
Paper: Natural Product Ginsenoside 20(S)-25-Methoxyl-Dammarane-3β, 12β, 20-Triol in Cancer Treatment: A Review of the Pharmacological Mechanisms and Pharmacokinetics. Dohyun Kim, et al. Front Pharmacol. 2020;11:521. PMC7212460, F2
Pathway figure: Canonical Wnt/Beta-catenin pathway
